CDKN3 (cyclin-dependent kinase inhibitor 3)
Signalling relations curated in SPIKE. Organism: Homo sapiens.

- Downstream: CDKN3 activates (+) CDK2. PMID: 11355576 Generated from Curie catalysis re251_c_s663 and reaction (re251) [Viallard 2001, PMID 11355576] [Calzone 2008, PMID 18319725]
- Interacts with: CDK3 (Y2H) [PMID 8242750]; CDK2 (Y2H) [PMID 8242750, 17145710]; CDK1 (Y2H) [PMID 8242750]